RXRG (retinoid X receptor gamma)
Homo sapiens, OmniPath curated transcription factor targets

Targets, with the resources that list them (2):
- ATP2A2 (ATPase sarcoplasmic/endoplasmic reticulum Ca2+ transporting 2): KEGG-MEDICUS
- MYH6 (myosin heavy chain 6): KEGG-MEDICUS
